Reaction: UDP (MNXM1102128) + 1-phenyl-3-(3-C-glucosyl-2,4,6-trihydroxyphenyl)propane-1,3-dione (MNXM1364789) + H(+) (MNXM1) = UDP-alpha-D-glucose (MNXM1364019) + 1-phenyl-3-(2,4,6-trihydroxyphenyl)propane-1,3-dione (MNXM1364769)
Mass and charge balanced.
Compounds:
- UDP (MNXM1102128; chebi:58223), C9H11N2O12P2, charge -3, SMILES O=C1C=CN([C@@H]2O[C@H](COP(=O)([O-])OP(=O)([O-])[O-])[C@@H](O)[C@H]2O)C(=O)N1
- 1-phenyl-3-(3-C-glucosyl-2,4,6-trihydroxyphenyl)propane-1,3-dione (MNXM1364789; metacycM:CPD-15091), C21H22O10, charge 0, SMILES O=C(CC(=O)C1=C(O)C=C(O)C([C@@H]2O[C@H](CO)[C@@H](O)[C@H](O)[C@H]2O)=C1O)C1=CC=CC=C1
- H(+) (MNXM1; mnx:PROTON), H, charge 1, SMILES [H+]
- UDP-alpha-D-glucose (MNXM1364019; chebi:58885), C15H22N2O17P2, charge -2, SMILES O=C1C=CN([C@@H]2O[C@H](COP(=O)([O-])OP(=O)([O-])O[C@H]3O[C@H](CO)[C@@H](O)[C@H](O)[C@H]3O)[C@@H](O)[C@H]2O)C(=O)N1
- 1-phenyl-3-(2,4,6-trihydroxyphenyl)propane-1,3-dione (MNXM1364769; metacycM:CPD-15078), C15H12O5, charge 0, SMILES O=C(CC(=O)C1=C(O)C=C(O)C=C1O)C1=CC=CC=C1

The same reaction in each source database:
- MetaCyc: UDP-alpha-D-glucose + 1-phenyl-3-(2,4,6-trihydroxyphenyl)propane-1,3-dione => 1-phenyl-3-(3-C-glucosyl-2,4,6-trihydroxyphenyl)propane-1,3-dione + UDP + H+

Names: 2-hydroxyflavanone C-glucosyltransferase
EC numbers: 2.4.1.360 (2-hydroxyflavanone C-glucosyltransferase)
Source identifiers: MetaCyc RXN-14085
MetaNetX MNXR197629
